Ccdc90b (MGI:MGI:1913615)
Organism: Mus musculus
Type: Gene Ontology causal activity model

Annotated activities:
- Ccdc90b has no recorded molecular function [GO_REF:0000015]
- Ccdc90b has no recorded biological process [GO_REF:0000015]
Other statements:
- Ccdc90b (located in mitochondrion) [PMID 18614015]